DIABLO: innate immunity interactions
Curated in InnateDB. Organism: Homo sapiens.

BIRC2 physically interacts with DIABLO (physical interaction). affinity chromatography technology, PMID 11606597; pull down, PMID 14960576; enzymatic study, PMID 12525502; unspecified method, PMID 19153467; surface plasmon resonance, PMID 19153467; x-ray crystallography, PMID 19153467; enzymatic study, PMID 25065467
BIRC6 physically interacts with DIABLO (physical interaction). anti tag coimmunoprecipitation, kidney cell line, PMID 15300255; coimmunoprecipitation, kidney cell line, PMID 15200957; enzymatic study, PMID 15300255; pull down, PMID 15507451; enzymatic study, PMID 15200957; coimmunoprecipitation, PMID 15300255
Complex of 19 interactors (physical association). anti tag coimmunoprecipitation, epithelial cell, embryonic kidney cell line, PMID 21903422
Complex of 3 interactors (physical association). coimmunoprecipitation, kidney cell line, PMID 15507451
Complex of 3 interactors (physical interaction). anti tag coimmunoprecipitation, kidney cell line, PMID 11157976
Complex of 3 interactors (ubiquitination reaction; BIRC2 as enzyme, DIABLO as enzyme target, UBE2D3 as enzyme). enzymatic study, kidney cell line, PMID 12525502
Complex of 3 interactors (ubiquitination reaction; BIRC3 as enzyme, DIABLO as enzyme target, UBE2D3 as enzyme). enzymatic study, kidney cell line, PMID 12525502
Complex of 6 interactors (physical association). anti tag coimmunoprecipitation, epithelial cell, embryonic kidney cell line, PMID 21903422
Complex of 6 interactors (physical association). anti tag coimmunoprecipitation, monocyte, histiocytic lymphoma cell, PMID 12571250
Complex of 7 interactors (physical association). anti tag coimmunoprecipitation, epithelial cell, embryonic kidney cell line, PMID 21903422
DIABLO interacts with LTBR (physical association). anti tag coimmunoprecipitation, embryonic kidney cell line, PMID 12571250; affinity chromatography technology, PMID 12571250
DIABLO physically interacts with BIRC3 (physical interaction). affinity chromatography technology, PMID 11606597; pull down, PMID 14960576; enzymatic study, PMID 12525502; enzymatic study, PMID 25065467
DIABLO physically interacts with BIRC5 (physical interaction). anti tag coimmunoprecipitation, epithelial cell, liver cancer cell, PMID 16540654; pull down, PMID 12660240; pull down, PMID 23251006
DIABLO physically interacts with Birc6 (physical interaction). gst pull down, PMID 15200957
DIABLO physically interacts with Xiap (physical interaction). anti tag coimmunoprecipitation, kidney cell line, PMID 11604410
Phosphorylation of DIABLO by MAPK10 (phosphorylation; MAPK10 as enzyme, DIABLO as enzyme target). in-gel kinase assay, PMID 17686459
TRAF3 physically interacts with DIABLO (physical interaction). two hybrid, PMID 17277885; anti tag coimmunoprecipitation, liver cancer cell, PMID 17277885; gst pull down, PMID 17277885
Ubiquitination reaction involving BIRC6 and DIABLO (ubiquitination; BIRC6 as enzyme, DIABLO as enzyme target). ubiquitination reaction, kidney cell line, PMID 15300255
Ubiquitination reaction involving DIABLO and BIRC2 (ubiquitination; DIABLO as enzyme target, BIRC2 as enzyme). ubiquitination reaction, PMID 16282325
Ubiquitination reaction involving DIABLO and Birc6 (ubiquitination; Birc6 as enzyme, DIABLO as enzyme target). ubiquitination reaction, PMID 15200957
Ubiquitination reaction involving DIABLO and XIAP (ubiquitination; XIAP as enzyme, DIABLO as enzyme target). ubiquitination reaction, kidney cell line, PMID 15300255; ubiquitination reaction, kidney cell line, PMID 15749826; ubiquitination reaction, PMID 12121969
XIAP physically interacts with DIABLO (physical interaction). anti tag coimmunoprecipitation, kidney cell line, PMID 11927604; far western blotting, PMID 11606597; affinity chromatography technology, PMID 11606597; gst pull down, PMID 11606597; surface plasmon resonance, PMID 11257231; gst pull down, PMID 12865429; gst pull down, PMID 11242052; gst pull down, PMID 12181739; anti tag coimmunoprecipitation, kidney cell line, PMID 11157976; anti tag coimmunoprecipitation, kidney cell line, PMID 15078891; coimmunoprecipitation, epithelial cell, cervical cancer cell line, PMID 12660240; surface plasmon resonance, PMID 17686459; affinity chromatography technology, PMID 11140638; pull down, PMID 14523016; far western blotting, PMID 14523016; enzymatic study, PMID 12525502; pull down, PMID 12511567; pull down, PMID 10929712; x-ray crystallography, PMID 11140638; coimmunoprecipitation, PMID 15300255; affinity chromatography technology, PMID 15650747; pull down, PMID 19667203; pull down, PMID 14512414; pull down, PMID 17179183; unspecified method, PMID 19153467; pull down, PMID 11257231; pull down, PMID 11257230; pull down, PMID 11140637; enzymatic study, PMID 15200957; pull down, PMID 23251006